A-factor γ-butyrolactone biosynthesis (MetaCyc pathway)

4 reactions in ModelSEED biochemistry, ordered through shared intermediates.

1. NADP + 2-isocapryloyl-3S-(phosphooxy)methyl-gamma-butyrolactone phosphate => NADPH + H+ + [4-(6-methylheptanoyl)-5-oxo-2H-furan-3-yl]methyl phosphate
  unnamed reaction, rxn41475; EC 1.3.1.113
2. H2O + 2-isocapryloyl-3S-(phosphooxy)methyl-gamma-butyrolactone phosphate => Phosphate + 2-isocapryloyl-3R-hydroxymethyl-gamma-butyrolactone
  unnamed reaction, rxn42723; dG'0 -3.6 +/- 0.3 kcal/mol (eQuilibrator)
3. Glycerone-phosphate + 8-methyl-3-oxononanoyl-ACP <=> ACP + 2-oxo-3-(phosphooxy)propyl 8-methyl-3-oxononanoate
  unnamed reaction, rxn45070
4. 2-oxo-3-(phosphooxy)propyl 8-methyl-3-oxononanoate => H2O + [4-(6-methylheptanoyl)-5-oxo-2H-furan-3-yl]methyl phosphate
  unnamed reaction, rxn48377

Classes: γ-butyrolactone biosynthesis; Hormone Biosynthesis